Models for how Wnt signaling maintains pluripotency in ES cells
Maintaining embryonic stem cell pluripotency with Wnt signaling. Sergei Y. Sokol. Development. 2011 Oct 15;138(20):4341-4350. PMC3177306, F4

Models for how Wnt signaling maintains pluripotency in ES cells. (A) In the absence of Wnt signaling, β-catenin (βcat) is degraded, and TCF3 in complex with transcriptional co-repressors (CoR) constitutively represses Wnt target genes. (B-E) Upon Wnt pathway activation, several alternative models leading to pluripotency are possible: (B) stabilized β-catenin associates with OCT4 to activate OCT4-dependent transcription; (C) HIPK2 is activated by Wnt signaling, associates with β-catenin and phosphorylates TCF3; this phosphorylation results in the removal of TCF3 from target promoters, leading to transcriptional derepression; (D) stabilized β-catenin associates with TCF3, causing the removal of the co-repressors resulting in target derepression (this model predicts that TCF3 is still bound to the promoter but no longer represses its gene targets); and (E) the TCF switch model, in which TCF3 repressor is replaced by TCF1 activator, leading to target activation and pluripotency. OCT4, octamer-binding transcription factor 4.

Candidate Homo sapiens genes, from OCR of the figure and alias matching: WNT1, WNT2, WNT2B, WNT3, WNT3A, WNT4, WNT6, WNT7A, WNT7B, WNT8A, WNT8B, WNT9A, WNT9B, WNT10A, WNT10B, WNT11, WNT16, WNT5A, WNT5B, HNF1A, TCF7, TCF3, TCF7L1, HIPK2, POU5F1, POU5F1P3, POU5F1P4
